MNXR149416: protein xylosyltransferase

Reaction: UDP (MNXM1102128) + H(+) (MNXM1) + O(3)-(beta-D-xylosyl)-L-serine residue (MNXM726724) = UDP-alpha-D-xylose (MNXM1363954) + a [protein]-L-serine (MNXM728742)
Mass and charge balanced.
EC numbers: 2.4.2.26 (protein xylosyltransferase)

The same reaction in each source database:
- MetaCyc 2.4.2.26-RXN: UDP-alpha-D-xylose + a [protein]-L-serine => a 3-O-(beta-D-xylosyl)-L-seryl-[protein] + UDP + H+
